Automatic matches of the figure's words to Homo sapiens gene names (unchecked): EGF, EGFR, SPSB1, RAC1

Caption: Cell migration induced by EGF via regulated alternative splicing of the Rho GTPase Rac1. (A) Alternative splicing of Rac1 is positively regulated by SR proteins and negatively regulated by hnRNP A1. The inclusion or skipping of the alternative exon 3b generates Rac1 or Rac1b, the latter of which is arrested in the GTP-bound form. (B) EGF signaling to modulate the activities of key splicing regulators. Via the Akt pathway, EGF activates SR protein kinases (SRPK1/2), which in turn phosphorylate and activate SR proteins to induce Rac1b splicing. The present study by Hui and colleagues demonstrates that EGF also induces the E3 ligase adaptor SPSB1, which facilitates hnRNP A1 polyubiquitylation by the Elogin B/C-Collin E3 ligase. This modification attenuates RNA binding of hnRNP A1, thereby de-repressing Rac1b splicing. Based on the literature information, it is possible that Rac1b further activates the stress kinase p38, which phosphorylates hnRNP A1, resulting in the accumulation of a fraction of hnRNP A1 in the cytoplasm. This cellular restriction may also contribute to de-repressed Rac1b splicing.
Paper: Both sides of the same coin: Rac1 splicing regulating by EGF signaling. Xiang-Dong Fu. Cell Res. 2017 Apr;27(4):455-456. PMC5385611, Figure 1
Pathway figure: Cell migration induced by EGF via regulated alternative splicing of the Rho GTPase Rac1
